A KEGG ortholog group

## Functional classification
* KEGG Orthology (KO) > Not Included in Pathway or Brite > Unclassified: metabolism > Enzymes with EC numbers
* Enzymes > 1. Oxidoreductases > 1.14  Acting on paired donors, with incorporation or reduction of molecular oxygen > 1.14.11  With 2-oxoglutarate as one donor, and incorporation of one atom of oxygen into each donor > 1.14.11.72  this ortholog

This ortholog is [2-(trimethylamino)ethyl]phosphonate dioxygenase.
KEGG ortholog K24291
Symbol: tmpA
EC: 1.14.11.72

## Cross-references
* COG: COG2175

## References
* Ruetschi U et al. gamma-Butyrobetaine hydroxylase. Structural characterization of the Pseudomonas enzyme. Eur J Biochem 213:1075-80 (1993) PMID:8504802
* Rajakovich LJ et al. A New Microbial Pathway for Organophosphonate Degradation Catalyzed by Two Previously Misannotated Non-Heme-Iron Oxygenases. Biochemistry 58:1627-1647 (2019) doi:10.1021/acs.biochem.9b00044
